Glycycoumarin inhibits hepatocyte lipoapoptosis through activation of autophagy and inhibition of ER stress/GSK-3-mediated mitochondrial pathway
Glycycoumarin inhibits hepatocyte lipoapoptosis through activation of autophagy and inhibition of ER stress/GSK-3-mediated mitochondrial pathway. Enxiang Zhang, et al. Sci Rep. 2016;6:38138. PMC5128870, F8

Lipid metabolic disorder impairs the basal autophagy, leading to activation of ER stress-JNK-mitochondrial pathway. In the presence of GCM, the impaired autophagy is reactivated and subsequently the activated ER stress and its downstream events are inhibited. In addition, GSK-3 is activated by lipid metabolic disorder, which also contributes to activation of JNK-mitochondrial pathway. These events are suppressed by GCM. Together, GCM protects against hepatocyte lipoapoptosis via activation of autophagy and inhibition of ER stress/GSK-3-JNK-mitochondial cascade.

Text mining of the figure suggests these Homo sapiens genes: MAPK8, CASP7, CASP6, GSK3A, CASP10, DDIT3, CASP1, MAPK9, MAPK10, CASP5, CASP4, CASP9, CASP8, CASP2, CASP3, CASP14, GSK3B, CASP12
